Organism: Pseudomonas stutzeri A1501
Source: RegPrecise 3
Regulator type: Transcription factor
Regulation mode: repressor
Size: 11 genes in 3 operons
Method: comparative genomics reconstruction; positions are relative to the first gene's start codon

Regulated operons:
Operon livG-livF-livK-livH-livM
  Sites: CTTGCCGTATACGGAAAC at -99 (score 4.6); GTTATCGTTTACGTAAAG at -76 (score 5.2); GTTTACGTAAAGGTCATG at -70 (score 5.4)
  livG (PST_3208): Branched-chain amino acid ABC transporter, ATP-binding protein LivG
  livF (PST_3207): Branched-chain amino acid ABC transporter, ATP-binding protein LivF
  livK (PST_3206): Branched-chain amino acid ABC transporter, periplasmic component LivK
  livH (PST_3205): Branched-chain amino acid ABC transporter, permease protein LivH
  livM (PST_3204): Branched-chain amino acid ABC transporter, permease protein LivM
Operon aacS
  Sites: AGTTACCTTTACGTTAAC at -104 (score 4.6); CTTTACGTTAACGTAATC at -98 (score 6.2)
  aacS (PST_3211): Acetoacetyl-CoA synthetase (EC 6.2.1.16)
Operon liuA-liuB-liuC-liuD-liuE
  Site: CTTTACGTTAACGTAAAG at -133 (score 6.5)
  liuA (PST_3213): Isovaleryl-CoA dehydrogenase (EC 1.3.99.10)
  liuB (PST_3214): Methylcrotonyl-CoA carboxylase carboxyl transferase subunit (EC 6.4.1.4)
  liuC (PST_3215): Methylglutaconyl-CoA hydratase (EC 4.2.1.18)
  liuD (PST_3216): Methylcrotonyl-CoA carboxylase biotin-containing subunit (EC 6.4.1.4)
  liuE (PST_3217): Hydroxymethylglutaryl-CoA lyase (EC 4.1.3.4)

Regulon: LiuR regulon
Biological process: Branched-chain amino acid degradation
Regulator family: MerR
Regulator locus tag: PST_3221
Regulog: LiuR - Pseudomonadaceae
